ZDB-PUB-180510-9 mmp14a Drer
GO-CAM causal activity model. Organism: Danio rerio.

Activities:
1. activity of mmp14a [genetic interaction: PMID 29741626]
   is causally upstream of or within endochondral ossification [genetic interaction: PMID 29741626]

2. activity of mmp14b [genetic interaction: PMID 29741626]
   is causally upstream of or within endochondral ossification [genetic interaction: PMID 29741626]

3. activity of mmp14a [genetic interaction: PMID 29741626]
   is causally upstream of or within intramembranous ossification [genetic interaction: PMID 29741626]

4. activity of mmp14b [genetic interaction: PMID 29741626]
   is causally upstream of or within intramembranous ossification [genetic interaction: PMID 29741626]

Gene products: mmp14a, mmp14b